A KEGG ortholog group

[Functional classification]
KEGG Orthology (KO) > Brite Hierarchies > Protein families: metabolism > Peptidases and inhibitors
Peptidases and inhibitors > Serine peptidases > Family S1: chymotrypsin family

This ortholog is serine protease DegQ.
KEGG ortholog K04772
Symbol: degQ, hhoA
EC: 3.4.21.-

[Genes in model organisms]
Escherichia coli K-12 MG1655: degQ

[Cross-references]
COG: COG0265

[References]
Kolmar H et al. The DegP and DegQ periplasmic endoproteases of Escherichia coli: specificity for cleavage sites and substrate conformation. J Bacteriol 178:5925-9 (1996) PMID:8830688
